Relations of Homo sapiens ADAMTS6 in Comparative Toxicogenomics Database, through Pathway Commons
This database curates links between chemicals and genes. Its gene-to-gene pairs are inferred by rule, often only because both genes are linked to the same chemical, so the cited papers may not show a direct effect.

ADAMTS6 has its expression controlled by NOG [PMID 27188386]; TGFB1 [PMID 30165855].
ADAMTS6 has its state changed by AQP7 [PMID 11972053, 32406909]; AQP9 [PMID 11972053, 19341753, 32406909]; AS3MT [PMID 28537708, 32406909]; CTSL [PMID 23968587, 32406909]; GSTO1 [PMID 16930657, 32406909]; PNP [PMID 12928150, 19248796, 32406909]; SLCO1B1 [PMID 16479312, 32406909].
ADAMTS6 is affected by 17beta-estradiol [PMID 30165855]; 8-Br-cAMP [PMID 20147733, 22079614]; BKM120 [PMID 36139627]; CGP 52608 [PMID 28238834]; N(alpha)-methyl-L-tryptophan [PMID 31054353]; O-methyleugenol [PMID 32234424]; aflatoxin B1 [PMID 27153756, 31555880, 32234424]; all-trans-retinoic acid [PMID 21934132]; arsenite(3-) [PMID 32406909]; benzo[a]pyrene [PMID 20106945, 21632981, 31555880]; bisphenol A [PMID 29275510, 32156529]; bisphenol F [PMID 31601247]; cisplatin [PMID 27392435]; copper(II) sulfate [PMID 19549813]; cyclosporin A [PMID 25562108]; dexamethasone [PMID 25047013]; dimethylarsinous acid [PMID 23487506]; dorsomorphin [PMID 27188386]; flame retardant [PMID 27219277]; malathion [PMID 37047231]; pentanal [PMID 26079696]; propanal [PMID 26079696]; sodium arsenite [PMID 22714537, 29301061, 34032870]; sotorasib [PMID 36139627]; sulforaphane [PMID 31838189].
ADAMTS6 is affected by trametinib [PMID 36139627]; trichostatin A [PMID 24935251, 27188386]; urethane [PMID 28818685]; valproic acid [PMID 23179753, 24935251, 25979313, 26272509, 27188386]; vorinostat [PMID 27188386].
ADAMTS6 is in a complex with G3BP1; RORA.